Enzyme: deoxyribodipyrimidine endonucleosidase
EC 3.2.2.17
Class: Hydrolases > Glycosylases > Hydrolysing N-glycosyl compounds
Systematic name: deoxy-D-ribocyclobutadipyrimidine polynucleotidodeoxyribohydrolase
Also called: pyrimidine dimer DNA-glycosylase; endonuclease V; deoxyribonucleate pyrimidine dimer glycosidase; pyrimidine dimer DNA glycosylase; T4-induced UV endonuclease; PD-DNA glycosylase

[Reaction]
- Cleaves the N-glycosidic bond between the 5'-pyrimidine residue in cyclobutadipyrimidine (in DNA) and the corresponding deoxy-D-ribose residue

[Orthologs]
- Straboviridae endonuclease V (denV, K21522)

[History]
- EC 3.2.2.17 created 1983

[References]
- Haseltine WA et al. Cleavage of pyrimidine dimers in specific DNA sequences by a pyrimidine dimer DNA-glycosylase of M. luteus. Nature 285:634-41 (1980) PMID:6248789
